UDP-alpha-D-xylose biosynthesis in Mus musculus (Mouse)

Class: Nucleotide-sugar biosynthesis

Sub-pathway: UDP-alpha-D-xylose from UDP-alpha-D-glucuronate
Step 1 of 1: UDP-glucuronic acid decarboxylase 1, gene Uxs1, UniProt Q91XL3, EC 4.1.1.35
  UDP-alpha-D-glucuronate + H(+) => UDP-alpha-D-xylose + CO2 [RHEA:23916]
  Cofactors: NAD(+)
  Regulation: Under low NAD(+) conditions, UXS1 forms an inactive UDP-4-ketoxylose intermediate bound to NADH, impairing the synthesis of core tetrasaccharide. The inactive NADH-bound UXS1 can be rescued by UDP-4-keto-6-deoxyglucose, produced by TGDS, which mimics the UDP-4-ketoxylose intermediate and acts as an enzyme-rescue metabolite. UDP-4-keto-6-deoxyglucose is used by the inactive NADH-bound UXS1 to produce UDP-6-deoxyglucose and NAD(+) within the catalytic pocket of UXS1, regenerating the essential cofactor NAD(+).
  Location: Golgi apparatus, Golgi stack membrane; Single-pass type II membrane protein. Endoplasmic reticulum membrane; Single-pass type II membrane protein
  Evidence for the pathway: by similarity
